References for The Putative Thyronine-Transporting Transthyretin (Transthyretin) Family (TC 9.B.35)

Blake, C.C., M.J. Geisow, S.J. Oatley, B. Rerat, and C. Rerat. (1978). Structure of prealbumin: secondary, tertiary and quaternary interactions determined by Fourier refinement at 1.8 Å. J. Mol. Biol. 121: 339-356.
Doniselli, N., E. Monzeglio, A. Dal Palù, A. Merli, and R. Percudani. (2015). The identification of an integral membrane, cytochrome c urate oxidase completes the catalytic repertoire of a therapeutic enzyme. Sci Rep 5: 13798.
Jung, D.K., Y. Lee, S.G. Park, B.C. Park, G.H. Kim, and S. Rhee. (2006). Structural and functional analysis of PucM, a hydrolase in the ureide pathway and a member of the transthyretin-related protein family. Proc. Natl. Acad. Sci. USA 103: 9790-9795.
Wojtczak, A. (1997). Crystal structure of rat transthyretin at 2.5 Å resolution: first report on a unique tetrameric structure. Acta Biochim. Pol. 44: 505-517.